Pathway figure: NLRP3 inflammasome activation: CD36 serves double duty
Paper: NLRP3 inflammasome activation: CD36 serves double duty. Jonathan C. Kagan, et al. Nat Immunol. 2013 Aug;14(8):772-774. PMC3951765, F1
Candidate Homo sapiens genes, from OCR of the figure and alias matching: CD36, TLR4, TLR6, TLR5

Caption: CD36 and the TLR4-TLR6 heterodimer recognize oxLDL, which accumulates in atherosclerotic lesions. This interaction initiates a signaling pathway that leads to transcriptional upregulation of NLRP3 and pro-IL-1β (signal 1). CD36 also mediates internalization of oxLDL into the lysosomal compartment, where the ligands are converted into crystals that induce lysosomal rupture and NLRP3 inflammasome activation (signal 2).
